One subsystem of iAM_Pc455, a genome-scale metabolic model of Plasmodium cynomolgi strain B: 18 reactions and 23 genes.
The model file names no subsystems; reactions are grouped by the subsystem or pathway that their identifiers have in BiGG, VMH, KEGG or MetaCyc, so a group may be only a fragment of its pathway.

1. Glycerol-3-phosphate dehydrogenase (FAD), mitochondrial, EC 1.1.99.5
   FAD [mitochondria] + Glycerol 3-phosphate [cytosol] -> Dihydroxyacetone phosphate [cytosol] + FADH2 [mitochondria]
   Genes: PCYB_084280

2. Fructose-bisphosphate aldolase, EC 4.1.2.13
   D-Fructose 1,6-bisphosphate <-> Dihydroxyacetone phosphate + Glyceraldehyde 3-phosphate  (cytosol)
   Genes: PCYB_127030

3. Triose-phosphate isomerase, EC 5.3.1.1
   Dihydroxyacetone phosphate <-> Glyceraldehyde 3-phosphate  (cytosol)
   Genes: PCYB_127520 or PCYB_083100

4. Glyceraldehyde-3-phosphate dehydrogenase, EC 1.2.1.12, 1.2.1.59
   Glyceraldehyde 3-phosphate + NAD+ + Phosphate <-> 3-Phospho-D-glyceroyl phosphate + H+ + NADH  (cytosol)
   Genes: PCYB_125230

5. Phosphoglycerate kinase, EC 2.7.2.3
   3-Phospho-D-glycerate + ATP <-> 3-Phospho-D-glyceroyl phosphate + ADP  (cytosol)
   Genes: PCYB_073010

6. Acylphosphatase, EC 3.6.1.7
   3-Phospho-D-glyceroyl phosphate + H2O -> 3-Phospho-D-glycerate + H+ + Phosphate  (cytosol)
   Genes: PCYB_091780

7. Phosphoglycerate mutase, EC 5.4.2.1, 5.4.2.11, 5.4.2.12
   D-Glycerate 2-phosphate <-> 3-Phospho-D-glycerate  (cytosol)
   Genes: PCYB_052660 or PCYB_092620

8. Glucose 6 phosphate isomerase, EC 5.3.1.9
   Beta D glucose 6 phosphate <-> D-Fructose 6-phosphate  (cytosol)
   Genes: PCYB_132290

9. Phosphofructokinase, EC 2.7.1.11
   ATP + D-Fructose 6-phosphate -> ADP + D-Fructose 1,6-bisphosphate + H+  (cytosol)
   Genes: PCYB_093460 or PCYB_072300

10. Fructose-bisphosphatase, EC 3.1.3.11
   D-Fructose 1,6-bisphosphate + H2O -> D-Fructose 6-phosphate + Phosphate  (cytosol)
   Genes: PCYB_052660

11. Glucose-6-phosphate isomerase, EC 5.3.1.9
   D-Glucose 6-phosphate <-> D-Fructose 6-phosphate  (cytosol)
   Genes: PCYB_132290

12. L-lactate dehydrogenase, EC 1.1.1.27
   L-Lactate + NAD+ <-> H+ + NADH + Pyruvate  (cytosol)
   Genes: PCYB_123760 or (PCYB_113900 or PCYB_123790)

13. Diphosphoglycerate phosphatase
   2 3 Disphospho D glycerate + H2O -> 3-Phospho-D-glycerate + Phosphate  (cytosol)
   Genes: PCYB_052660

14. Enolase, EC 4.2.1.11
   D-Glycerate 2-phosphate <-> H2O + Phosphoenolpyruvate  (cytosol)
   Genes: PCYB_082570

15. Pyruvate kinase, EC 2.7.1.40
   ADP + H+ + Phosphoenolpyruvate -> ATP + Pyruvate  (cytosol)
   Genes: PCYB_113120

16. Pyruvate dehydrogenase, EC 1.8.1.4, 1.2.1.51, 1.2.4.1, 2.3.1.12
   CoA + NAD+ + Pyruvate -> Acetyl-CoA + CO2 + NADH  (mitochondria)
   Genes: PCYB_103700 and PCYB_145780 and PCYB_084550 and PCYB_142210

17. Glucose-6-phosphate phosphatase, EC 3.1.3.9, 3.1.3.58
   D-Glucose 6-phosphate + H2O -> D-Glucose + Phosphate  (cytosol)
   Genes: PCYB_143210

18. Hexokinase (D-glucose:ATP), EC 2.7.1.1, 2.7.1.2
   ATP + D-Glucose -> ADP + D-Glucose 6-phosphate + H+  (cytosol)
   Genes: PCYB_113380

Subsystem: Glycolysis / Gluconeogenesis